7alpha,11beta-dimethyl-19-nortestosterone
Oryctolagus cuniculus, Comparative Toxicogenomics Database, MeSH C501167

7alpha,11beta-dimethyl-19-nortestosterone binds to protein:
- PGR (PMID 16497801)
